# Probable G-protein coupled receptor 84 (gene GPR84, UniProt Q2KI97, BMDBP01876)

Organism: Bos taurus
Type: enzyme
General function: Involved in G-protein coupled receptor activity
Specific function: Receptor for medium-chain free fatty acid (FFA) with carbon chain lengths of C9 to C14. Capric acid (C10:0), undecanoic acid (C11:0) and lauric acid (C12:0) are the most potent agonists. Not activated by short-chain and long-chain saturated and unsaturated FFAs. Activation by medium-chain free fatty acid is coupled to a pertussis toxin sensitive G(i/o) protein pathway. May have important roles in processes from fatty acid metabolism to regulation of the immune system (By similarity).

## Associated metabolites
Capric acid; Dodecanoic acid